A lipid-related gene of Caenorhabditis elegans (LIPID MAPS Proteome Database).

Catalytic Activity: Acetyl-CoA + enzyme N(6)-(dihydrolipoyl)lysine = CoA + enzyme N(6)-(S-acetyldihydrolipoyl)lysine.
Cofactor: Name=(R)-lipoate; Xref=ChEBI:CHEBI:83088; Evidence= ; Note=Binds 1 lipoyl cofactor covalently. ;
Function: The pyruvate dehydrogenase complex catalyzes the overall conversion of pyruvate to acetyl-CoA and CO(2). It contains multiple copies of three enzymatic components: pyruvate dehydrogenase (E1), dihydrolipoamide acetyltransferase (E2) and lipoamide dehydrogenase (E3).
Similarity: Belongs to the 2-oxoacid dehydrogenase family.
Similarity: Contains 1 lipoyl-binding domain.
Subcellular Location: Mitochondrion matrix .
GO function: dihydrolipoyllysine-residue acetyltransferase activity (IEA)
GO process: glycolytic process (IEA)
GO component: mitochondrion (IEA); pyruvate dehydrogenase complex (IEA)
Domains: 2-oxo acid dehydrogenase, lipoyl-binding site; 2-oxoacid dehydrogenase acyltransferase, catalytic domain; Biotin/lipoyl attachment; Chloramphenicol acetyltransferase-like domain; Dihydrolipoyllysine-residue acetyltransferase component of pyruvate dehydrogenase complex; E3-binding domain; Single hybrid motif

The entry described above is dlat-1, Protein DLAT-1 (Caenorhabditis elegans).